Pathway figure: BIM and mTOR expression levels predict outcome to erlotinib in EGFR-mutant non-small-cell lung cancer
Paper: BIM and mTOR expression levels predict outcome to erlotinib in EGFR-mutant non-small-cell lung cancer. Niki Karachaliou, et al. Sci Rep. 2015;5:17499. PMC4671004, F1
Automatic matches of the figure's words to Homo sapiens gene names (unchecked): EGFR, DGKA, MTOR, RICTOR, PDE4A, BCL2, MCL1, BAX, BAK1, EIF4E

Caption: EGFR stimulates intracellular signalling cascades, such as the RAS/RAF/ERK (MAPK) pathway—which induces BIM proteosomal degradation—and the PI3K/AKT/mTOR pathway. mTOR nucleates a rapamycin and nutrient -sensitive multiprotein complex called mTORC1, and a second growth-factor-sensitive but nutrient-insensitive mTOR-containing complex called mTORC2. Besides mTOR, mTORC1 contains Raptor, mLST8 (also known as GβL), and PRAS40 (proline-rich AKT substrate 40 kDa). mTORC2, like mTORC1, also includes the mLST8 protein, but instead of Raptor, mTORC2 contains the Rictor and mammalian stress-activated protein kinase [SAPK]-interacting (mSIN1) proteins. mTORC2 also contains Protor (protein observed with RICTOR). Ribosomal S6 kinase 70kDa (p70S6K) and eIF4E-binding protein 1 (4EBP1)—both regulators of mRNA translation—are the only extensively described mTORC1 substrates. Phosphorylation of the translational repressor 4EBP1 results in its dissociation from the eukaryotic initiation factor 4E (eIF4E), thereby allowing eIF4E to assemble with other translation initiation factors and initiate cap-dependent translation. mTORC2 directly phosphorylates and activates AKT. BIM activates BAK and BAX, causing activation and mitochondrial outer membrane permeabilization (MOMP). Anti-apoptotic BCL-2 proteins prevent MOMP by binding BIM and other BH3-only proteins as well as activated BAX or BAK. Following MOMP, release of various proteins from the mitochondrial intermembrane space promotes caspase activation and apoptosis. DGKα is a lipid kinase that phosphorylates the lipid diacylglycerol (DAG), transforming it into phosphatidic acid. Phosphatidic acid activates mTOR signalling via a unique pathway involving cAMP. The cAMP-degrading PDE4 enzymes also activate mTOR signalling. mTORC1 promotes survival through translational control of Mcl-1.
